SynGO synapse annotation of Prkaca
Organism: Mus musculus
Type: Gene Ontology causal activity model
Rationale: Fig.2: "PKA lengthens the spontaneous NMDAR current decay time in opposition to CaN" - "Figure 2B (top two traces) shows the average NMDAR current from a single neuron in which the PKA-inhibitory peptide was introduced into the recording pipette solution (Wang et al., 1994b). After break-in, the cell was dialyzed for 20 min, and the decay times of spontaneous NMDAR currents were recorded. NMDAR current kinetics was fast, which is typical of other P11 neurons. However, when FK506 was added to the perfusion media, the PKA-inhibitory peptide prevented the lengthening of the NMDAR current decay time that normally occurred with CaN antagonists." Note: the authors show that PRKACA mediates the NMDA current decay time. Because the data do not show whether the intrinsic channel properties or NTR trafficking are affected I used the less specific term 'postsynaptic modulation of chemical synaptic transmission (GO:0099170)'.. Experimental description: - " NR2A knock-out mice were produced in the laboratory of M. Mishina ..." - The authors use an PKA inhibitory peptide from Upstate (20-120 | PKA Inhibitor Peptide) that claims to inhibit PRKACA specifically. I had no way to verify this claim, but decided to accept it.
Gene products: Prkaca

Annotated activities:
1. activity of Prkaca [patch-clamp recording, pharmacological assay: PMID 15590926]
   part of: postsynaptic modulation of chemical synaptic transmission (occurs in glutamatergic synapse (part of retina)) [PMID 15590926]